Members of one enzyme class:

- methylmalonyl-CoA carboxytransferase. (S)-methylmalonyl-CoA + pyruvate = propanoyl-CoA + oxaloacetate
- aspartate carbamoyltransferase. carbamoyl phosphate + L-aspartate = N-carbamoyl-L-aspartate + phosphate + H(+)
- ornithine carbamoyltransferase. carbamoyl phosphate + L-ornithine = L-citrulline + phosphate + H(+)
- Deleted entry
- oxamate carbamoyltransferase. oxamate + carbamoyl phosphate = N-carbamoyl-2-oxoglycine + phosphate
- putrescine carbamoyltransferase. carbamoyl phosphate + putrescine = N-carbamoylputrescine + phosphate + H(+)
- 3-hydroxymethylcephem carbamoyltransferase. carbamoyl phosphate + a 3-hydroxymethylceph-3-em-4-carboxylate = phosphate + a 3-carbamoyloxymethylcephem
- lysine carbamoyltransferase. carbamoyl phosphate + L-lysine = L-homocitrulline + phosphate + H(+)
- N-acetylornithine carbamoyltransferase. N(2)-acetyl-L-ornithine + carbamoyl phosphate = N(2)-acetyl-L-citrulline + phosphate + H(+)
- malonyl-S-ACP:biotin-protein carboxyltransferase. N(6)-biotinyl-L-lysyl-[protein] + malonyl-[ACP] = N(6)-carboxybiotinyl-L-lysyl-[protein] + acetyl-[ACP]
- N-succinylornithine carbamoyltransferase. N(2)-succinyl-L-ornithine + carbamoyl phosphate = N(2)-succinyl-L-citrulline + phosphate + H(+)
- decarbamoylnovobiocin carbamoyltransferase. descarbamoylnovobiocin + carbamoyl phosphate = novobiocin + phosphate
- Transferred entry: 6.1.2.2 (nebramycin 5' synthase)
- Transferred entry: 6.1.2.2 (nebramycin 5' synthase)
- acetyl-CoA carboxytransferase. N(6)-carboxybiotinyl-L-lysyl-[protein] + acetyl-CoA = N(6)-biotinyl-L-lysyl-[protein] + malonyl-CoA
- ureidoglycine carbamoyltransferase. (S)-2-ureidoglycine + carbamoyl phosphate = allantoate + phosphate + H(+)

These make up enzyme class EC 2.1.3.-: Transferases > Transferring one-carbon groups > Carboxy- and carbamoyltransferases.
